Folate biosynthesis (PW000908, ec00790)

Organism: Escherichia coli K-12 MG1655
Source: ECMDB

Reactions of these enzymes among the pathway's metabolites
1. NADP + Water => NAD + Phosphate; enzyme: Alkaline phosphatase (phoA)
2. 7,8-Dihydroneopterin <=> 7,8-Dihydroneopterin (PMID 21988831); enzyme: Dihydroneopterin aldolase (folB)
3. 4-amino-4-deoxychorismate + 4-Amino-4-deoxychorismate => Pyruvic acid + Hydrogen ion + p-Aminobenzoic acid; enzyme: Aminodeoxychorismate lyase (pabC)
4. (2-amino-4-hydroxy-7,8-dihydropteridin-6-yl)methyl diphosphate + p-Aminobenzoic acid => Pyrophosphate + 7,8-Dihydropteroic acid; enzyme: Dihydropteroate synthase (folP)
5. Dihydrofolic acid + NADP => Folic acid + NADPH + Hydrogen ion; enzyme: Dihydrofolate reductase (folA)
6. Folic acid + 2 NADPH + 2 Hydrogen ion => Tetrahydrofolic acid + 2 NADP; enzyme: Dihydrofolate reductase (folA)
7. Dihydrofolic acid + NADPH + Hydrogen ion => Tetrahydrofolic acid + NADP; enzyme: Dihydrofolate reductase (folA)
8. Guanosine triphosphate + Water => Formic acid + Hydrogen Ion + 7,8-dihydroneopterin 3'-triphosphate; enzyme: GTP cyclohydrolase 1 (folE)
9. Guanosine triphosphate => Cyclic pyranopterin monophosphate + Pyrophosphate; enzyme: Molybdenum cofactor biosynthesis protein A (moaA)
10. 7-Cyano-7-carbaguanine + 3 Hydrogen Ion + 2 NADPH => 2 NADP + 7-Aminomethyl-7-carbaguanine; enzyme: NADPH-dependent 7-cyano-7-deazaguanine reductase (queF)

Proteins
2-amino-4-hydroxy-6-hydroxymethyldihydropteridine pyrophosphokinase (folK, b0142, P26281); 6-carboxy-5,6,7,8-tetrahydropterin synthase (queD, b2765, P65870); 7-carboxy-7-deazaguanine synthase; queosine biosynthesis (queE, b2777, P64554); 7-cyano-7-deazaguanine synthase (queC, b0444, P77756); Alkaline phosphatase (phoA, b0383, P00634); Aminodeoxychorismate lyase (pabC, b1096, P28305); Bifunctional protein folC (folC, b2315, P08192); Dihydrofolate reductase (folA, b0048, P0ABQ4); Dihydrofolate reductase folM (folM, b1606, P0AFS3); Dihydroneopterin aldolase (folB, b3058, P0AC16); Dihydroneopterin triphosphate pyrophosphatase (nudB, b1865, P0AFC0); Dihydropteroate synthase (folP, b3177, P0AC13); GTP cyclohydrolase 1 (folE, b2153, P0A6T5); Molybdenum cofactor biosynthesis protein A (moaA, b0781, P30745); Molybdenum cofactor biosynthesis protein C (moaC, b0783, P0A738); Molybdopterin synthase catalytic subunit (moaE, b0785, P30749); Molybdopterin synthase sulfur carrier subunit (moaD, b0784, P30748); NADPH-dependent 7-cyano-7-deazaguanine reductase (queF, b2794, Q46920); Oxygen-insensitive NAD(P)H nitroreductase (nfnB, b0578, P38489); Para-aminobenzoate synthase component 1 (pabB, b1812, P05041); Para-aminobenzoate synthase glutamine amidotransferase component II (pabA, b3360, P00903); Putative GTP cyclohydrolase 1 type 2 (ybgI, b0710, P0AFP6)

Metabolites
(2-amino-4-hydroxy-7,8-dihydropteridin-6-yl)methyl diphosphate; 2,5-Diamino-6-(5'-triphosphoryl-3',4'-trihydroxy-2'-oxopentyl)-amino-4-oxopyrimidine; 2,5-Diaminopyrimidine nucleoside triphosphate; 4-Amino-4-deoxychorismate; 6,7-Dihydropteridine; 6-Carboxy-5,6,7,8-tetrahydropterin; 6-Hydroxymethyl dihydropterin; 6-Hydroxymethyl-dihydropterin pyrophosphate; 7,8-Dihydroneopterin; 7,8-Dihydropteroic acid; 7,8-dihydroneopterin 3'-triphosphate; 7-Aminomethyl-7-carbaguanine; 7-Cyano-7-carbaguanine; 7-Deaza-7-carboxyguanine; ADP; Adenosine monophosphate; Adenosine triphosphate; Ammonia; Chorismate; Cyclic pyranopterin monophosphate; Dihydrofolic acid; Dihydroneopterin monophosphate; Dihydroneopterin triphosphate; Dyspropterin; Folic acid; Formamidopyrimidine nucleoside triphosphate; Formic acid; Glycolaldehyde; Guanosine triphosphate; Hydrogen ion; L-Glutamate; L-Glutamine; Magnesium; Molybdopterin; NAD; NADH; NADP; NADPH; Orthophosphoric monoester; Phosphate; Potassium; Pyrophosphate; Pyruvic acid; THF-polyglutamate; Tetrahydrofolic acid; Tetrahydropteridine; Triphosphate; Water; p-Aminobenzoic acid